Organism: Homo sapiens

Steps (the source gives no order; links and order are inferred where one step's product is used by another):

1. IFI44, IFI44L binds FKBP5
Interferon-induced protein 44 (IFI44) and IFI44-like (IFI44L) are type I IFN-stimulated regulators of immune responses. Both IFI44 and IFI44L interact with FK506-binding protein 5 (FKBP5, also known as FKBP51), an immunophilin protein that functions as a HSP90-associated co-chaperone (DeDiego ML et al., 2019a, b). FKBP5, in turn, interacts with kinases, such as CHUK (IKKα), IKBKB (IKKβ), and IKBKE (IKKε), promoting their kinase activity in response to various stimuli (Romano S et al., 2015; Kästle M et al., 2018; Hao W et al., 2020). By binding to FKBP5, IFI44L and IFI44 are thought to inhibit phosphorylation of key signaling molecules IkBa and IRF3 by the IKK complex (CHUK:IKBKB:IKBKG) and IKBKE, respectively, suppressing induction of pro-inflammatory cytokine and type I IFN responses (DeDiego ML et al., 2019a, b). Further, IFI44L has been implicated as a tumor suppressor in certain cancers such as human hepatocellular carcinoma (HCC), where it influences cancer stemness, metastasis, and drug resistance through the regulation of the Met/Src signaling pathway (Huang WC et al., 2018). These findings suggest that both IFI44 and IFI44L play crucial roles in inhibiting cell growth and promoting antiproliferative effects in cancer and during infections. On the other hand, IFI44L acts as an antimicrobial modulator that restricts the intracellular survival of Mycobacterium tuberculosis in human macrophages (Jiang H et al., 2021). Additionally, IFI44 and IFI44L are identified as antiviral genes that are upregulated to restrict respiratory syncytial virus (RSV) infection (Busse DC et al., 2020) and SARS-CoV2 infection (Pekayvaz K et a., 2022). In the nucleus of HIV-1 infected cells, IFI44 binds to the HIV-1 LTR promoter to suppress viral transcription (Power D et al., 2015). The data suggest that both IFI44 and IFI44L are multifaceted regulators of immune responses across various normal and pathological contexts.
This Reactome event shows binding of FKBP5 to either IFI44 or IFI44L.
Reaction: IFI44L, IFI44 + FKBP5 -> IFI44L, IFI44:FKBP5
Location: cytosol
Where:
  IFI44L, IFI44 = any of IFI44L, IFI44
  IFI44L, IFI44:FKBP5 = complex of IFI44L, IFI44, FKBP5
PMID: 26101251, 35197461, 31434731, 31455651, 30169894, 25776761, 29848298, 32580383, 32611756
Follows, from another pathway: Expression of IFN-induced genes
Next: step 2

2. FKBP5 binds CHUK:IKBKB:IKBKG
FK506-binding protein 5 (FKBP5, also known as FKBP51) interacts with kinases, such as CHUK (IKKα), IKBKB (IKKβ), and IKBKE (IKKε), promoting their kinase activity in response to various stimuli (Romano S et al., 2015; Kästle M et al., 2018;Hao W et al., 2020). This interaction is facilitated through FKBP51's scaffold and isomerase functions, which promote IKK complex assembly and catalytic activity (Romano S et al., 2015). Notably, FKBP51 silencing has been shown to significantly reduce NF-kappaB activation and pro-inflammatory cytokine production in vitro and in vivo (Kästle M et al., 2018; Gan YL et al., 2024). Bioinformatics analyses further confirm the regulatory function of FKBP5 in the NF-kappaB signaling pathway (Liu T et al., 2024).
Interaction between FKBP5 and interferon-induced protein 44 (IFI44) or IFI44-like (IFI44L) was found to inhibit phosphorylation of key signaling molecules IkBa and IRF3 by the IKK complex (CHUK:IKBKB:IKBKG) and IKBKE, respectively, suppressing induction of pro-inflammatory cytokine and type I IFN responses (DeDiego ML et al., 2019a, b). Here we show that the formation of the FKBP5:CHUK:IKBKB:IKBKG complex is negatively regulated by IFI44L,IFI44:FKBP5. However, the inhibition occurs because IFI44L or IFI44 sequesters FKBP5 thereby preventing its binding to the CHUK:IKBKB:IKBKG complex.
Reaction: FKBP5 + CHUK:IKBKB:IKBKG -> FKBP5:CHUK:IKBKB:IKBKG
Location: cytosol
Negative regulators: IFI44L, IFI44:FKBP5 (active unit: IFI44L, IFI44)
Where:
  CHUK:IKBKB:IKBKG = complex of CHUK, IKBKG, IKBKB
  FKBP5:CHUK:IKBKB:IKBKG = complex of FKBP5:CHUK, IKBKG, IKBKB
  FKBP5:CHUK = complex of CHUK, FKBP5
PMID: 26101251, 38602236, 31455651, 31434731, 30169894, 38914303, 32580383

3. ISGylation of RIG-I
ISG15 is an ubiquitin (Ub)-like protein which is conjugated to intracellular proteins via an isopeptide bond. Similar to ubiquitination, the conjugation of ISG15 (ISGylation) requires a three-step process, involving an E1 activating enzyme (UBE1L), an E2 conjugating enzyme (UbcM8/H8), and HERC5/Ceb1 an IFN-inducible ISG15-specific E3 ligase. ISG15 conjugation may play an important regulatory role in IFN-mediated antiviral responses. IFN induces ISG15 conjugation to DDX58 (RIG-I) negatively regulating DDX58-mediated antiviral signaling. ISGylated DDX58 (RIG-I) becomes subject to an irreversible biochemical process, such as proteolysis or proteasomeal degradation.
Reaction: ISG15:UBA7 + DDX58 (RIGI) + ATP + UBE2L6:ISG15 E3 ligases -> AMP + ISG15:DDX58 + PPi + ISG15 E3 ligases + UBE2L6 + UBA7
Location: cytosol
Enzyme or catalyst: UBE2L6:ISG15 E3 ligases, ISG15 transferase activity
Where:
  ISG15:UBA7 = complex of ISG15, UBA7
  UBE2L6:ISG15 E3 ligases = complex of ISG15 E3 ligases, UBE2L6
  ISG15 E3 ligases = any of HERC5, ARIH1, TRIM25
  ISG15:DDX58 = complex of DDX58 (RIGI), ISG15
PMID: 18057259

4. IFI6 binds RIG-I
Interferon alpha-inducible protein 6 (IFI6) and IFI27 may regulate the intensity of innate immune responses induced after viral infections in cell cultures and in vivo (Villamayor L, López-García D et al., 2023; Villamayor L, Rivero V et al., 2023; Rivero V et al., 2024). The molecular mechanism likely involves the interaction of IFI6 or IFI27 with dsRNAs and pattern recognition receptors such as DDX58 (RIG-I) and IFIH1 (MDA5), impairing the receptor activation by viral RNA (Villamayor L, López-García D et al., 2023; Villamayor L, Rivero V et al., 2023). In addition, some studies suggest that IFI6 and IFI27 modulate cellular responses, such as programmed cell death, to influence the balance between immune response and cellular damage caused by microbial infection or by health conditions associated with cancer (Gytz H et al., 2017; Wang H et al., 2018).
This Reactome event shows interaction between the outer mitochondrial membrane (OMM)-bound IFI6, IFI27 and cytosolic DDX58 (RIG-I) in the presence of viral RNA. However, IFI6 is primarily localized in the inner mitochondrial membrane (Cheriyath V et al., 2018; Liu Z et al., 2020). Further clarifications are needed for this interaction.
Reaction: IFI6, IFI27 [mitochondrial outer membrane] + dsRNA bound to RIG-I [cytosol] -> DDX58:DDX58 ligand:ATP:IFI6, IFI27 [mitochondrial outer membrane]
Where:
  IFI6, IFI27 = any of IFI6, IFI27
  dsRNA bound to RIG-I = complex of 2 DDX58 (RIGI), 2 DDX58 ligand, 2 ATP
  DDX58 ligand = any of FLUAV dsRNA Stranded, 5'-ppp poly-U/UC RNA variants, RV RNA
  DDX58:DDX58 ligand:ATP:IFI6, IFI27 = complex of IFI6, IFI27, dsRNA bound to RIG-I
PMID: 29580248, 36793726, 27673746, 29899394, 32727517, 37187533

5. IFI6 binds BiP
Interferon alpha-inducible protein 6 (IFI6) has been implicated in various cellular stress response pathways, potentially modulating the activity of proteins involved in these pathways (Richardson RB et al., 2018; Jia H et al., 2020; Hao J et al., 2022). This Reactome event shows interaction of IFI6 with endoplasmic reticulum (ER) chaperone BiP (encoded by the HSPA5 gene), which is involved in protein folding and stress management in response to microorganisms (Richardson RB et al., 2018; Shin WJ e al., 2022). HSPA5 (BiP), which is primarily located in the ER lumen, binds unfolded proteins as well as the luminal domains of ER-membrane-bound signal transducers ATF6, IRE1, and PERK (EIF2AK3) that facilitate unfolded protein response (UPR) during ER stress (Wang J et al., 2017). The interaction between IFI6 and HSPA5 is thought to interfere with virus-triggered ER membrane alterations, including invagination, preventing the formation of a specialized ER microenvironment for viral replication (Richardson RB et al., 2018).
Reaction: ATF6:BiP, PERK:BiP + 2 IFI6 -> IFI6:HSPA5:ATF6, IFI6:HSPA5:EIF2AK3
Location: endoplasmic reticulum membrane
Where:
  ATF6:BiP, PERK:BiP = any of ATF6:HSPA5, PERK:BiP
  ATF6:HSPA5 = complex of ATF6-alpha, HSPA5
  ATF6-alpha: with glycosylated residue at 472, glycosylated residue at 584, glycosylated residue at 643
  PERK:BiP = complex of EIF2AK3, HSPA5
  IFI6:HSPA5:ATF6, IFI6:HSPA5:EIF2AK3 = any of IFI6:BiP:ATF6, IFI6:BiP:PERK
  IFI6:BiP:ATF6 = complex of IFI6, ATF6:HSPA5
  IFI6:BiP:PERK = complex of PERK:BiP, IFI6
PMID: 33059972, 28286085, 30224801, 35717249, 36376289

6. IFI27 binds MDA5
Interferon alpha-inducible protein 27 (IFI27) may regulate the intensity of innate immune responses induced after viral infections in cell cultures and in vivo (Villamayor L et al., 2023; Rivero V et al., 2024). The molecular mechanism likely involves the interaction of IFI27 with dsRNAs and pattern recognition receptors such as DDX58 (RIG-I) and IFIH1 (MDA5), impairing the receptor activation by viral RNA (Villamayor L et al., 2023; Rivero V et al., 2024).
This Reactome event shows interaction between IFI27 and IFIH1(MDA5) in the presence of viral RNA.
Reaction: viral dsRNA:IFIH1 [cytosol] + IFI27 [mitochondrial outer membrane] -> viral dsRNA:IFIH1:IFI27 [mitochondrial outer membrane]
Where:
  viral dsRNA:IFIH1 = complex of IFIH1, MDA5 ligand
  MDA5 ligand = any of MV dsRNA intermediate form, FLUAV dsRNA Stranded, RSV dsRNA
  viral dsRNA:IFIH1:IFI27 = complex of viral dsRNA:IFIH1, IFI27
PMID: 37187533

Members (19): ARIH1, ATF6, CHUK, EIF2AK3, FKBP5, HERC5, HSPA5, IFI27, IFI44, IFI44L, IFI6, IFIH1, IKBKB, IKBKG, ISG15, RIGI, TRIM25, UBA7, UBE2L6

Pathway: Modulation of host responses by IFN-stimulated genes
Reactome R-HSA-9909505

Part of: Interferon Signaling

Excessive or long-lasting innate immune responses can be harmful to the host, so negative feedback mechanisms are essential. This Reactome pathway describes regulatory functions of selected interferon (IFN)-stimulated genes (ISGs) such as IFI44, IFI44L, IFI6 and IFI27 that suppress the IFN-mediated innate immune responses triggered by viral infections (DeDiego ML et al., 2019a, b; Villamayor L, López-García D et al., 2023; Villamayor L, Rivero V et al., 2023).
PMID: 36793726, 18057259, 31455651, 31434731, 37187533